EC 6.1.1.19: arginine-tRNA ligase (BRENDA) (part 1 of 4)
Reaction: ATP + L-arginine + tRNAArg = AMP + diphosphate + L-arginyl-tRNAArg
Class: arginine-tRNA ligase
BRENDA pathways: arginine metabolism
KEGG pathways: Aminoacyl-tRNA biosynthesis
MetaCyc pathways: tRNA charging

Protein:
- Mus musculus, Rattus norvegicus, Saccharomyces pastorianus, Saccharomyces pastorianus C836, Homo sapiens, Saccharomyces cerevisiae, Geobacillus stearothermophilus, Geobacillus stearothermophilus NCA 1518, Escherichia coli, Escherichia coli B / ATCC 11303, Saccharomyces pastorianus 836, Triticum aestivum, Mycolicibacterium smegmatis, Mycolicibacterium smegmatis SN2, Thermus thermophilus, Cricetulus griseus, Cricetulus sp., Escherichia coli MRE 600, Methanothermobacter thermautotrophicus, Caryedes brasiliensis [Norcum 1989, Sivaram 1988, Thiebe 1983, Girjes 1995, Freist 1989, Berg 1993, Parfait 1972, Yem 1973, Parfait 1973, Williams 1973b, Craine 1976, Godeau 1976, Gangloff 1976, Freist 1978, Carias 1978, Gerlo 1979, Charlier 1979, Godeau 1980, Freist 1981, Gerlo 1982, Deutscher 1982, Char 1986, Airas 1996, Glinski 1979, Van Dang 1982]
- further papers [Delagoutte 2000a, Yao 2004, Li 2003, Liu 1999, Zhang 1998, Cavarelli 1998, Kiga 2001, Sekine 2001, Lazard 2000, Zhang 1999, Sissler 1998, Geslain 2000, Guigou 2004, Guigou 2005, Ling 2005, Edvardson 2007, Zhou 2007, Zheng 2006, Airas 2006, Eichert 2009a, Eichert 2009b, Yang 2010, Godinic-Mikulcic 2011, Akahoshi 2011, Leisinger 2013]
- 2 mutant enzymes with reduced affinity for Arg, a mutant with reduced affinity for arginine-tRNAArg and reduced aminoacylation in vivo for two of the five isoaccepting species of tRNAArg; Escherichia coli [Williams 1973a]
- enzyme exists as a 72000 MW component of the multienzyme aminoacyl-tRNA synthetase complex or as 60000 MW free enzyme form; Rattus norvegicus [Huang 1991, Sivaram 1990, Vellekamp 1985]
- enzyme exists as a high MW component of the multienzyme aminoacyl-tRNA synthetase complex and a low MW free enzyme; Oryctolagus cuniculus [Berbec 1989]
- mutant argS MA5002; Escherichia coli [Eriani 1990]
- argS (B1XHE4); Escherichia coli [Aldinger 2012]
- argS (B2G3G6); Canavalia ensiformis [Igloi 2009, Aldinger 2012]
- argS (B2G3G6) (gene argS); Canavalia ensiformis [Hogg 2008]
- argS (B6ETP1); Glycine max [Igloi 2009, Aldinger 2012]
- argS (O59147); Pyrococcus horikoshii [Konno 2009]
- argS (P11875); Escherichia coli [Bi 2014]
- argS2 (Q5Y930); Oenococcus oeni, Oenococcus oeni IOEB 8406 [Nehme 2006]
- Q8I5M2; Plasmodium falciparum [Jain 2016]
- Q93RP5; Thermus thermophilus [Shimada 2001a, Shimada 2001b]
- rars-1 (Q19825); Caenorhabditis elegans [Anderson 2009]
- Rars1 (P40329); Rattus norvegicus [Fu 2014a, Shen 2016]
- RARS1 (P54136); Homo sapiens [Kim 2014, Yang 2014, Xu 2015, Fu 2014b]
- YDR341C (Q05506); Saccharomyces cerevisiae [Delagoutte 2000b]

Reaction and mechanism:
- ATP + L-arginine + tRNAArg = AMP + diphosphate + L-arginyl-tRNAArg (mechanism includes the formation of an enzyme-bound aminoacyl-adenylate as an intermediate in the first step followed by transfer of the amino acid to tRNA); Geobacillus stearothermophilus [Godeau 1980]
- ATP + L-arginine + tRNAArg = AMP + diphosphate + L-arginyl-tRNAArg (random addition of substrates with all steps in rapid equilibrium except for the interconversion of the central quarternary complexes); Escherichia coli [Charlier 1979]
- ATP + L-arginine + tRNAArg = AMP + diphosphate + L-arginyl-tRNAArg (random ter-ter mechanism, with addition of the three substrates and release of the products in random order); Saccharomyces pastorianus [Freist 1981]
- ATP + L-arginine + tRNAArg = AMP + diphosphate + L-arginyl-tRNAArg (rapid equilibrium random ter ter mechanism); Mycolicibacterium smegmatis [Char 1986]
- ATP + L-arginine + tRNAArg = AMP + diphosphate + L-arginyl-tRNAArg (simultaneously with the release of AMP or diphosphate an allosteric rearrangement occurs. Cooperative binding of AMP and diphosphate indicates that aminoacylation reaction and backward reaction are concerted); Saccharomyces pastorianus [Thiebe 1983]

Natural substrates and products:
- arginyl-tRNA synthetase, MtArgRS, directly and stably interacts with seryl-tRNA synthetase, MtSerRS, EC 6.1.1.11, two-hybrid system and surface plasmon resonance analysis, overview. The MtSerRS-MtArgRS complex also contains tRNAArg, consistent with the existence of a stable ribonucleoprotein complex active in aminoacylation. Deletion of the HTH motif, which contributes to the stability of SerRS dimers, significantly weakens the interaction between the two synthetases. Stimulation by MtArgRS peaks at 65°C; Methanothermobacter thermautotrophicus [Godinic-Mikulcic 2011]
- key role in protein synthesis as part of a multienzyme complex; Homo sapiens [Girjes 1995]
- the free enzyme provides arginyl-tRNA for the NH2-terminal arginine modification of proteins by arginyl-tRNA:protein arginyltransferase, EC 2.3.2.8; Rattus norvegicus [Sivaram 1990]
- ATP + L-arginine + tRNAArg -> ? (the complexed enzyme supplies arginyl-tRNA for the protein synthesis); Rattus norvegicus [Sivaram 1990]
- ATP + L-arginine + tRNAArg -> AMP + diphosphate + L-arginyl tRNAArg; Canavalia ensiformis [Hogg 2008]
- ATP + L-arginine + tRNAArg -> AMP + diphosphate + L-arginyl-tRNAArg; Escherichia coli, Canavalia ensiformis, Glycine max, Pyrococcus horikoshii, Caenorhabditis elegans, Homo sapiens, Methanothermobacter thermautotrophicus, Saccharomyces cerevisiae, Rattus norvegicus, Plasmodium falciparum [Eichert 2009a, Eichert 2009b, Igloi 2009, Konno 2009, Anderson 2009, Yang 2010, Godinic-Mikulcic 2011, Akahoshi 2011, Bi 2014, Kim 2014, Yang 2014, Xu 2015, Fu 2014a, Shen 2016, Fu 2014b, Jain 2016]
- ATP + L-arginine + tRNAArg -> AMP + diphosphate + L-arginyl-tRNAArg (L-arginine is the best substrate); Caryedes brasiliensis [Leisinger 2013]
- ATP + L-arginine + tRNAArg -> AMP + diphosphate + L-arginyl-tRNAArg (the C-terminal extension of the human cytosolic leucyl-tRNA synthetase is indispensable for its interaction with the N-terminal of human cytosolic arginyl-tRNA synthetase in the macromolecular complex); Homo sapiens [Ling 2005]

Substrates and products:
- NGNG-dimethyl-L-arginine, NGN0G-dimethyl-L-arginine, and NG-nitro-L-arginine cannot be attached to the tRNACCCG by the enzyme; Saccharomyces cerevisiae [Akahoshi 2011]
- arginine-dependent ATP-diphosphate exchange; Escherichia coli, Geobacillus stearothermophilus, Geobacillus stearothermophilus NCA 1518, Saccharomyces pastorianus, Saccharomyces pastorianus 836 [Eriani 1990, Parfait 1972, Gangloff 1976, Gerlo 1982]
- positions 2, 6, 7, 8, and 9 of the purine moiety and 2' and 3' of the sugar moiety of the ATP molecule are important for catalytic action of the aminoacyl-tRNA synthetase; Saccharomyces pastorianus [Freist 1978]
- the enzyme is unable to accept D-arginine, L-homoarginine, L-citrulline, L-homocitrulline, L-thiocitrulline, L-lysine and L-albizziine (less than 10% activity compared to L-arginine); Caryedes brasiliensis [Leisinger 2013]
- 2'-deoxyadenosine 5'-triphosphate + L-arginine + tRNAArg -> 2'-deoxyadenosine 5'-monophosphate + diphosphate + L-arginyl-tRNAArg; Saccharomyces pastorianus, Escherichia coli [Freist 1978, Gerlo 1982]
- 2'-O-methyladenosine 5'-triphosphate + L-arginine + tRNAArg -> 2'-O-methyladenosine 5'-monophosphate + diphosphate + L-arginyl-tRNAArg; Saccharomyces pastorianus [Freist 1978]
- 2-chloroadenosine 5'-triphosphate + L-arginine + tRNAArg -> 2-chloroadenosine 5'-monophosphate + diphosphate + L-arginyl-tRNAArg; Escherichia coli [Gerlo 1982]
- 3'-deoxyadenosine 5'-triphosphate + L-arginine + tRNAArg -> 3'-deoxyadenosine 5'-monophosphate + diphosphate + L-arginyl-tRNAArg; Escherichia coli [Gerlo 1982]
- 3'-methoxyadenosine 5'-triphosphate + L-arginine + tRNAArg -> 3'-methoxyadenosine 5'-monophosphate + diphosphate + L-arginyl-tRNAArg; Escherichia coli [Gerlo 1982]
- 3'-O-methyladenosine 5'-triphosphate + L-arginine + tRNAArg -> 3'-O-methyladenosine 5'-monophosphate + diphosphate + L-arginyl-tRNAArg; Saccharomyces pastorianus [Freist 1978]
- 8-azaadenosine 5'-triphosphate + L-arginine + tRNAArg -> 8-azaadenosine 5'-monophosphate + diphosphate + L-arginyl-tRNAArg; Escherichia coli [Gerlo 1982]
- ATP + L-arginine + tRNAArg -> ?; Rattus norvegicus [Vellekamp 1985]
- ATP + L-arginine + tRNAArg -> AMP + diphosphate + L-arginyl-tRNAArg; Escherichia coli, Saccharomyces pastorianus, Saccharomyces pastorianus 836, Geobacillus stearothermophilus, Geobacillus stearothermophilus NCA 1518, Saccharomyces cerevisiae, Thermus thermophilus, Cricetulus griseus, Cricetulus sp., Homo sapiens, Escherichia coli MRE 600 [Eriani 1990, Gangloff 1976, Freist 1978, Godeau 1980, Gerlo 1982, Delagoutte 2000a, Shimada 2001a, Yao 2004, Li 2003, Liu 1999, Zhang 1998, Cavarelli 1998, Delagoutte 2000b, Sekine 2001, Lazard 2000, Zhang 1999, Shimada 2001b, Sissler 1998, Guigou 2004, Guigou 2005, Ling 2005, Edvardson 2007, Zhou 2007, Zheng 2006, Airas 2006]
- ATP + L-arginine + tRNAArg -> AMP + diphosphate + L-arginyl-tRNAArg (Arg is 800-8500times more often incorporated into the tRNAArg-C-C-A than noncognate amino acids); Saccharomyces cerevisiae [Freist 1989]
- ATP + L-arginine + tRNAArg -> AMP + diphosphate + L-arginyl-tRNAArg (Bacillus stearothermophilus tRNAArg, E. coli tRNAArg and yeast tRNAArg (poor)); Geobacillus stearothermophilus, Geobacillus stearothermophilus NCA 1518 [Parfait 1972]
- ATP + L-arginine + tRNAArg -> AMP + diphosphate + L-arginyl-tRNAArg (cytidine in position 35 and G or U in position 36 of the tRNAArg are required for ArgRS activity in Escherichia coli); Escherichia coli [Kiga 2001]
- ATP + L-arginine + tRNAArg -> AMP + diphosphate + L-arginyl-tRNAArg (nucleotides other than ATP are not effective); Geobacillus stearothermophilus, Geobacillus stearothermophilus NCA 1518 [Parfait 1972]
- ATP + L-arginine + tRNAArg -> AMP + diphosphate + L-arginyl-tRNAArg (r); Saccharomyces pastorianus, Saccharomyces pastorianus C836 [Thiebe 1983]
- ATP + L-arginine + tRNAArg -> AMP + diphosphate + L-arginyl-tRNAArg (recognizes arginine very specifically); Saccharomyces pastorianus, Saccharomyces pastorianus C836 [Thiebe 1983]
- ATP + L-arginine + tRNAArg -> AMP + diphosphate + L-arginyl-tRNAArg (substrate is Escherichia coli tRNAArg); Homo sapiens [Yang 2010]
- ATP + L-arginine + tRNAArg ACG -> AMP + diphosphate + L-arginyl tRNAArg ACG (tRNA substrate from Escherichia coli); Canavalia ensiformis [Hogg 2008]
- ATP + L-arginine + tRNAArg(ACG) -> AMP + diphosphate + L-arginyl tRNAArg(ACG) (tRNA from Escherichia coli); Canavalia ensiformis [Aldinger 2012]
- ATP + L-arginine + tRNAArg(ACG) -> AMP + diphosphate + L-arginyl tRNAArg(ACG) (tRNA from Glycine max); Canavalia ensiformis [Aldinger 2012]
- ATP + L-arginine + tRNAArg(ACG) -> AMP + diphosphate + L-arginyl-soybean tRNAArg(ACG) (tRNA from Glycine max); Escherichia coli [Aldinger 2012]
- ATP + L-arginine + tRNAArg(ACG) -> AMP + diphosphate + L-arginyl-tRNAArg(ACG) (tRNA from Escherichia coli); Glycine max [Aldinger 2012]
- ATP + L-arginine + tRNAArg(ACG) -> AMP + diphosphate + L-arginyl-tRNAArg(ACG) (tRNA from Glycine max); Glycine max [Aldinger 2012]
- ATP + L-arginine + tRNAArgIII -> AMP + diphosphate + L-arginyl-tRNAArgIII; Saccharomyces pastorianus, Saccharomyces pastorianus 836 [Gangloff 1976]
- ATP + L-canavanine + tRNAArg -> AMP + diphosphate + L-canavanyl-tRNAArg; Canavalia ensiformis, Glycine max [Igloi 2009]
- ATP + L-canavanine + tRNAArg -> AMP + diphosphate + L-canavanyl-tRNAArg (about 25% activity compared to L-arginine); Caryedes brasiliensis [Leisinger 2013]
- ATP + L-citrulline + tRNACCCG -> AMP + diphosphate + L-citryl-tRNACCCG (9% aminoacylation activity at 0.5 mM and 22% aminoacylation activity at 7.5 mM); Saccharomyces cerevisiae [Akahoshi 2011]
- ATP + L-homoarginine + tRNACCCG -> AMP + diphosphate + L-homoarginyl-tRNACCCG (9% aminoacylation activity at 0.5 mM and 37% aminoacylation activity at 7.5 mM); Saccharomyces cerevisiae [Akahoshi 2011]
- ATP + L-thioarginine + tRNAArg -> AMP + diphosphate + L-thioarginyl-tRNAArg; Canavalia ensiformis, Glycine max [Igloi 2009]
- ATP + NG-methyl-L-arginine + tRNACCCG -> AMP + diphosphate + L-arginyl-tRNACCCG (71% aminoacylation activity at 0.5 mM); Saccharomyces cerevisiae [Akahoshi 2011]
- formycin 5'-triphosphate + L-arginine + tRNAArg -> formycin 5'-monophosphate + diphosphate + L-arginyl-tRNAArg; Saccharomyces pastorianus [Freist 1978]
- tubercidin 5'-triphosphate + L-arginine + tRNAArg -> tubercidin 5'-monophosphate + diphosphate + L-arginyl-tRNAArg; Saccharomyces pastorianus, Escherichia coli, Mycolicibacterium smegmatis, Mycolicibacterium smegmatis SN2 [Freist 1978, Gerlo 1982, Char 1986]

Cofactors:
- ATP; Homo sapiens, Escherichia coli, Canavalia ensiformis, Glycine max, Pyrococcus horikoshii, Caenorhabditis elegans, Methanothermobacter thermautotrophicus, Saccharomyces cerevisiae, Caryedes brasiliensis, Rattus norvegicus, Plasmodium falciparum [Edvardson 2007, Zhou 2007, Zheng 2006, Airas 2006, Hogg 2008, Eichert 2009a, Eichert 2009b, Igloi 2009, Konno 2009, Anderson 2009, Yang 2010, Godinic-Mikulcic 2011, Akahoshi 2011, Aldinger 2012, Leisinger 2013, Bi 2014, Kim 2014, Yang 2014, Xu 2015, Fu 2014a, Shen 2016, Fu 2014b, Jain 2016]

Metals and ions:
- Co2+ (CoCl2, complete activation at a concentration of 5 mM in excess of the total ATP concentration, 24% as effective as Mg2+); Escherichia coli [Craine 1976]
- Fe2+ (FeCl2, complete activation at a concentration of 5 mM in excess of the total ATP concentration, 29% as effective as Mg2+); Escherichia coli [Craine 1976]
- K+ (50 mM is required for full activity); Escherichia coli [Airas 2006]
- Mg2+; Canavalia ensiformis, Homo sapiens [Hogg 2008, Yang 2010]
- Mg2+ (MgCl2, complete activation at a concentration of 5 mM in excess of the total ATP concentration); Escherichia coli [Craine 1976]
- Mg2+ (MgCl2, optimal concentration in aminoacylation: 7 mM , when ATP concentration is 10 mM); Saccharomyces pastorianus [Gangloff 1976]
- Mg2+ (dependent); Escherichia coli [Airas 2006]
- Mg2+ (optimal concentration is 6 mM); Mycolicibacterium smegmatis [Char 1986]
- Mg2+ (required); Escherichia coli, Mycolicibacterium smegmatis, Methanothermobacter thermautotrophicus [Eriani 1990, Craine 1976, Char 1986, Godinic-Mikulcic 2011]
- Mg2+ (requires one Mg2+ for the activation reaction (MgATP2-)); Escherichia coli [Airas 1996]
- Mn2+ (MnCl2, complete activation at a concentration of 5 mM in excess of the total ATP concentration, 49% as effective as Mg2+); Escherichia coli [Craine 1976]

Activators (+):
- 1,2-Diaminoethane (supports aminoacylation in presence of crude tRNA not in presence of resolved tRNA); Escherichia coli [Craine 1976]
- 1,2-diaminopropane (supports aminoacylation in presence of crude tRNA not in presence of resolved tRNA); Escherichia coli [Craine 1976]
- 1,3-Diamino-2-hydroxypropane (supports aminoacylation in presence of crude tRNA not in presence of resolved tRNA); Escherichia coli [Craine 1976]
- 1,3-diaminopropane (supports aminoacylation in presence of crude tRNA not in presence of resolved tRNA); Escherichia coli [Craine 1976]
- polyamines (stimulate the formation of arginyl-tRNAArg, the stimulation being more significant at sub-optimal Mg2+ concentrations); Mycolicibacterium smegmatis [Char 1986]
- spermidine (supports aminoacylation in presence of crude tRNA not in presence of resolved tRNA); Escherichia coli [Craine 1976]
- spermine (supports aminoacylation in presence of crude tRNA not in presence of resolved tRNA); Escherichia coli [Craine 1976]

References:
[Norcum 1989] Norcum, M.T. Isolation and electron microscopic characterization of the high molecular mass aminoacyl-tRNA synthetase complex from murine erythroleukemia cells (1989), J. Biol. Chem., 264, 15043-15051.
[Sivaram 1988] Sivaram, P.; Vellekamp, G.; Deutscher, M.P. A role for lipids in the functional and structural properties of the rat liver aminoacyl-tRNA synthetase complex (1988), J. Biol. Chem., 263, 18891-18896.
[Thiebe 1983] Thiebe, R. Arginyl-tRNA synthetase from brewer's yeast. Purification, properties, and steady-state mechanism (1983), Eur. J. Biochem., 130, 517-524.
[Girjes 1995] Girjes, A.A.; Hobson, K.; Chen, P.; Lavin, M.F. Cloning and chracterization of cDNA encoding a human arginyl-tRNA synthetase (1995), Gene, 27, 347-350.
[Huang 1991] Huang, S.; Deutscher, M.P. The NH2-terminal extension of rat liver arginyl-tRNA synthetase is responsible for its hydrophobic properties (1991), Biochem. Biophys. Res. Commun., 180, 702-708.
[Freist 1989] Freist, W.; Sternbach, H.; Cramer, F. Arginyl-tRNA synthetase from yeast. Discrimination between 20 amino acids in aminoacylation of tRNAArg-C-C-A and tRNAArg-C-C-A(3'NH2) (1989), Eur. J. Biochem., 186, 535-541.
[Berbec 1989] Berbec, H.; Paszkowska, A. Comparison of the thermolability and hydrophobic properties of high- and low-molecular-weight forms of rabbit liver arginyl-tRNA synthetase (1989), Mol. Cell. Biochem., 86, 125-133.
[Berg 1993] Berg, B.H. Degradation of the arginyl-tRNA synthetase protein during purification by affinity chromatography on immobilized total tRNA and immobilized tRNA, specific for arginyl-tRNA synthetase (1993), Biochem. Mol. Biol. Int., 31, 219-228.
[Eriani 1990] Eriani, G.; Dirheimer, G.; Gangloff, J. Structure-function relationship of arginyl-tRNA synthetase from Escherichia coli: isolation and characterization of the argS mutation MA5002 (1990), Nucleic Acids Res., 18, 1475-1479.
[Sivaram 1990] Sivaram, P.; Deutscher, M.P. Existence of two forms of rat liver arginyl-tRNA synthetase suggests channeling of aminoacyl-tRNA for protein synthesis (1990), Proc. Natl. Acad. Sci. USA, 87, 3665-3669.
[Parfait 1972] Parfait, R.; Grosjean, H. Arginyl-transfer ribonucleic-acid synthetase from Bacillus stearothermophilus. Purification, properties and mechanism of action (1972), Eur. J. Biochem., 30, 242-249.
[Yem 1973] Yem, D.W.; Williams, L.S. Evidence for the existence of two arginyl-transfer ribonucleic acid synthetase activities in Escherichia coli (1973), J. Bacteriol., 113, 891-894.
[Williams 1973a] Williams, A.L.; Williams, L.S. Control of arginine biosynthesis in Escherichia coli: characteriation of arginyl-transfer ribonucleic acid synthetase mutants (1973), J. Bacteriol., 113, 1433-1441.
[Parfait 1973] Parfait, R. Arginyl-tRNA synthetase from Bacillus stearothermophilus: heat inactivation and substrate induced protection (1973), FEBS Lett., 29, 323-325.
[Williams 1973b] Williams, A.L.; Yem, D.W.; McGinnis, E.; Williams, L.S. Control of arginine biosynthesis in Escherichia coli: inhibition of arginyl-transfer ribonucleic acid synthetase activity (1973), J. Bacteriol., 115, 228-234.
[Craine 1976] Craine, J.E; Peterkofsky, A. Studies of arginyl-tRNA synthetase from Escherichia coli B. Dual role of metals in enzyme catalysis (1976), J. Biol. Chem., 251, 241-246.
[Godeau 1976] Godeau, J.M. Arginyl-tRNA synthetase from Bacillus stearothermophilus: subunit structure of enzyme (1976), FEBS Lett., 62, 190-193.
[Gangloff 1976] Gangloff, J.; Schutz, A.; Dirheimer, G. Arginyl-tRNA synthetase from baker's yeast. Purification and some properties (1976), Eur. J. Biochem., 65, 177-182.
[Freist 1978] Freist, W.; Sternbach, H.; von der Haar, F.; Cramer, F. Threonyl-tRNA, lysyl-tRNA and arginyl-tRNA synthetases from baker's yeast. Substrate specificity with regard to ATP analogues (1978), Eur. J. Biochem., 84, 499-502.
[Carias 1978] Carias, J.R.; Mouricout, M.; Quintard, B.; Thomes, J.C.; Julien, R. Leucyl-tRNA and arginyl-tRNA synthetases of wheat germ. Inactivation and ribosome effects (1978), Eur. J. Biochem., 87, 583-590.
[Gerlo 1979] Gerlo, E.; Charlier, J. Irreversible inactivation of arginyl-tRNA ligase by periodate-oxidized tRNA (1979), FEBS Lett., 99, 25-28.
[Charlier 1979] Charlier, J.; Gerlo, E. Arginyl-tRNA synthetase from Escherichia coli K12. Purification, properties, and sequence of substrate addition (1979), Biochemistry, 18, 3171-3178.
[Godeau 1980] Godeau, J.M. Arginyl-transfer ribonucleic acid synthetase of Bacillus stearothermophilus. Purification and kinetic analysis (1980), Eur. J. Biochem., 103, 169-177.
[Freist 1981] Freist, W.; Sternbach, H.; Cramer,F. Arginyl-tRNA synthetase from baker's yeast. Order of substrate addition and action of ATP analogs in aminoacylation reaction. Influence of pyrophosphate on the catalytic mechanism (1981), Eur. J. Biochem., 119, 477-482.
[Gerlo 1982] Gerlo, E.; Freist, W.; Charlier, J. Arginyl-tRNA synthetase from Escherichia coli K12: specificity with regard to ATP analogs and their magnesium complexes (1982), Hoppe-Seyler's Z. Physiol. Chem., 363, 365-373.
[Deutscher 1982] Deutscher, M.P.; Ni, R.C. Purification of a low molecular weight form of rat liver arginyl-tRNA synthetase (1982), J. Biol. Chem., 257, 6003-6006.
[Vellekamp 1985] Vellekamp, G.; Sihag, R.K.; Deutscher, M.P. Comparison of the complexed and free forms of rat liver arginyl-tRNA synthetase and origin of the free form (1985), J. Biol. Chem., 260, 9843-9847.
[Char 1986] Char, S.; Gopinathan, K.P. Arginyl-tRNA synthetase from Mycobacterium smegmatis SN2: purification and kinetic mechanism (1986), J. Biochem., 100, 349-357.
[Airas 1996] Airas, R.K. Differences in the magnesium dependences of the class I and class II aminoacyl-tRNA synthetases from Escherichia coli (1996), Eur. J. Biochem., 240, 223-231.
[Glinski 1979] Glinski, R.L.; Gainey, P.C.; Mawhinney, T.P.; Hilderman, R.H. Evidence that lysyl- and/or arginyl-tRNA synthetases from rat liver contain carbohydrate (1979), Biochem. Biophys. Res. Commun., 88, 1052-1061.
[Van Dang 1982] Van Dang, C.; Mawhinney, T.P.; Hilderman, R.H. Characterization of a homogeneous arginyl- and lysyl-tRNA synthetase complex isolated from rat liver. Arginyl- and lysyl-tRNA synthetases contain carbohydrates (1982), Biochemistry, 21, 4891-4895.
[Delagoutte 2000a] Delagoutte, B.; Keith, G.; Moras, D.; Cavarelli, J. Crystallization and preliminary X-ray crystallographic analysis of yeast arginyl-tRNA synthetase-yeast tRNAArg complexes (2000), Acta Crystallogr. Sect. D, 56, 492-494.
[Shimada 2001a] Shimada, A.; Nureki, O.; Dohmae, N.; Takio, K.; Yokoyama, S. Gene cloning, expression, crystallization and preliminary X-ray analysis of Thermus thermophilus arginyl-tRNA synthetase (2001), Acta Crystallogr. Sect. D, 57, 272-275.
[Yao 2004] Yao, Y.N.; Zhang, Q.S.; Yan, X.Z.; Zhu, G.; Wang, E.D. Escherichia coli tRNA(4)(Arg)(UCU) induces a constrained conformation of the crucial Omega-loop of arginyl-tRNA synthetase (2004), Biochem. Biophys. Res. Commun., 313, 129-134.
[Li 2003] Li, J.; Yao, Y.N.; Liu, M.F.; Wang, E.D. Arginyl-tRNA synthetase with signature sequence KMSK from Bacillus stearothermophilus (2003), Biochem. J., 376, 773-779.
[Liu 1999] Liu, M.; Huang, Y.; Wu, J.; Wang, E.; Wang, Y. Effect of cysteine residues on the activity of arginyl-tRNA synthetase from Escherichia coli (1999), Biochemistry, 38, 11006-11011.
[Zhang 1998] Zhang, Q.S.; Wang, E.D.; Wang, Y.L. The role of tryptophan residues in Escherichia coli arginyl-tRNA synthetase (1998), Biochim. Biophys. Acta, 1387, 136-142.
[Cavarelli 1998] Cavarelli, J.; Delagoutte, B.; Eriani, G.; Gangloff, J.; Moras, D. L-arginine recognition by yeast arginyl-tRNA synthetase (1998), EMBO J., 17, 5438-5448.
[Delagoutte 2000b] Delagoutte, B.; Moras, D.; Cavarelli, J. tRNA aminoacylation by arginyl-tRNA synthetase: induced conformations during substrates binding (2000), EMBO J., 19, 5599-5610.
[Kiga 2001] Kiga, D.; Sakamoto, K.; Sato, S.; Hirao, I.; Yokoyama, S. Shifted positioning of the anticodon nucleotide residues of amber suppressor tRNA species by Escherichia coli arginyl-tRNA synthetase (2001), Eur. J. Biochem., 268, 6207-6213.
[Sekine 2001] Sekine, S.; Shimada, A.; Nureki, O.; Cavarelli, J.; Moras, D.; Vassylyev, D.G.; Yokoyama, S. Crucial role of the high-loop lysine for the catalytic activity of arginyl-tRNA synthetase (2001), J. Biol. Chem., 276, 3723-3726.
[Lazard 2000] Lazard, M.; Agou, F.; Kerjan, P.; Mirande, M. The tRNA-dependent activation of arginine by arginyl-tRNA synthetase requires inter-domain communication (2000), J. Mol. Biol., 302, 991-1004.
[Zhang 1999] Zhang, Q.S.; Shen, L.; Wang, E.D.; Wang, Y.L. Biosynthesis and characterization of 4-fluorotryptophan-labeled Escherichia coli arginyl-tRNA synthetase (1999), J. Protein Chem., 18, 187-192.
[Shimada 2001b] Shimada, A.; Nureki, O.; Goto, M.; Takahashi, S.; Yokoyama, S. Structural and mutational studies of the recognition of the arginine tRNA-specific major identity element, A20, by arginyl-tRNA synthetase (2001), Proc. Natl. Acad. Sci. USA, 98, 13537-13542.
[Sissler 1998] Sissler, M.; Giege, R.; Florentz, C. The RNA sequence context defines the mechanistic routes by which yeast arginyl-tRNA synthetase charges tRNA (1998), RNA, 4, 647-657.
[Geslain 2000] Geslain, R.; Martin, F.; Delagoutte, B.; Cavarelli, J.; Gangloff, J.; Eriani, G. In vivo selection of lethal mutations reveals two functional domains in arginyl-tRNA synthetase (2000), RNA, 6, 434-448.
[Guigou 2004] Guigou, L.; Shalak, V.; Mirande, M. The tRNA-interacting factor p43 associates with mammalian arginyl-tRNA synthetase but does not modify its tRNA aminoacylation properties (2004), Biochemistry, 43, 4592-4600.
[Guigou 2005] Guigou, L.; Mirande, M. Determinants in tRNA for activation of arginyl-tRNA synthetase: evidence that tRNA flexibility is required for the induced-fit mechanism (2005), Biochemistry, 44, 16540-16548.
[Ling 2005] Ling, C.; Yao, Y.N.; Zheng, Y.G.; Wei, H.; Wang, L.; Wu, X.F.; Wang, E.D. The C-terminal appended domain of human cytosolic leucyl-tRNA synthetase is indispensable in its interaction with arginyl-tRNA synthetase in the multi-tRNA synthetase complex (2005), J. Biol. Chem., 280, 34755-34763.
[Edvardson 2007] Edvardson, S.; Shaag, A.; Kolesnikova, O.; Gomori, J.M.; Tarassov, I.; Einbinder, T.; Saada, A.; Elpeleg, O. Deleterious mutation in the mitochondrial arginyl-transfer RNA synthetase gene is associated with pontocerebellar hypoplasia (2007), Am. J. Hum. Genet., 81, 857-862.
[Zhou 2007] Zhou, M.; Azzi, A.; Xia, X.; Wang, E.D.; Lin, S.X. Crystallization and preliminary X-ray diffraction analysis of E. coli arginyl-tRNA synthetase in complex form with a tRNAArg (2007), Amino Acids, 32, 479-482.
[Nehme 2006] Nehme, B.; Ganga, M.A.; Lonvaud-Funel, A. The arginine deiminase locus of Oenococcus oeni includes a putative arginyl-tRNA synthetase ArgS2 at its 3-end (2006), Appl. Microbiol. Biotechnol., 70, 590-597.
[Zheng 2006] Zheng, Y.G.; Wei, H.; Ling, C.; Xu, M.G.; Wang, E.D. Two forms of human cytoplasmic arginyl-tRNA synthetase produced from two translation initiations by a single mRNA (2006), Biochemistry, 45, 1338-1344.
[Airas 2006] Airas, R.K. Analysis of the kinetic mechanism of arginyl-tRNA synthetase (2006), Biochim. Biophys. Acta, 1764, 307-319.
[Hogg 2008] Hogg, J.; Schiefermayr, E.; Schiltz, E.; Igloi, G.L. Expression and properties of arginyl-tRNA synthetase from jack bean (Canavalia ensiformis) (2008), Protein Expr. Purif., 61, 163-167.
[Eichert 2009a] Eichert, A.; Schreiber, A.; Fuerste, J.P.; Perbandt, M.; Betzel, C.; Erdmann, V.A.; Foerster, C. Escherichia coli tRNA(Arg) acceptor-stem isoacceptors: comparative crystallization and preliminary X-ray diffraction analysis (2009), Acta Crystallogr. Sect. F, 65, 98-101.
[Eichert 2009b] Eichert, A.; Perbandt, M.; Oberthuer, D.; Schreiber, A.; Fuerste, J.P.; Betzel, C.; Erdmann, V.A.; Foerster, C. Crystal structure of the E. coli tRNA(Arg) aminoacyl stem isoacceptor RR-1660 at 2.0 A resolution (2009), Biochem. Biophys. Res. Commun., 385, 84-87.
[Igloi 2009] Igloi, G.L.; Schiefermayr, E. Amino acid discrimination by arginyl-tRNA synthetases as revealed by an examination of natural specificity variants (2009), FEBS J., 276, 1307-1318.
[Konno 2009] Konno, M.; Sumida, T.; Uchikawa, E.; Mori, Y.; Yanagisawa, T.; Sekine, S.; Yokoyama, S.; Yokoyama, S. Modeling of tRNA-assisted mechanism of Arg activation based on a structure of Arg-tRNA synthetase, tRNA, and an ATP analog (ANP) (2009), FEBS J., 276, 4763-4779.
[Anderson 2009] Anderson, L.L.; Mao, X.; Scott, B.A.; Crowder, C.M. Survival from hypoxia in C. elegans by inactivation of aminoacyl-tRNA synthetases (2009), Science, 323, 630-633.
[Yang 2010] Yang, F.; Xia, X.; Lei, H.Y.; Wang, E.D. Hemin binds to human cytoplasmic arginyl-tRNA synthetase and inhibits its catalytic activity (2010), J. Biol. Chem., 285, 39437-39446.
[Godinic-Mikulcic 2011] Godinic-Mikulcic, V.; Jaric, J.; Hausmann, C.D.; Ibba, M.; Weygand-Durasevic, I. An archaeal tRNA-synthetase complex that enhances aminoacylation under extreme conditions (2011), J. Biol. Chem., 286, 3396-3404.
[Akahoshi 2011] Akahoshi, A.; Suzue, Y.; Kitamatsu, M.; Sisido, M.; Ohtsuki, T. Site-specific incorporation of arginine analogs into proteins using arginyl-tRNA synthetase (2011), Biochem. Biophys. Res. Commun., 414, 625-630.
[Aldinger 2012] Aldinger, C.A.; Leisinger, A.K.; Igloi, G.L. The influence of identity elements on the aminoacylation of tRNAArg by plant and Escherichia coli arginyl-tRNA synthetases (2012), FEBS J., 279, 3622-3638.
[Leisinger 2013] Leisinger, A.K.; Janzen, D.H.; Hallwachs, W.; Igloi, G.L. Amino acid discrimination by the nuclear encoded mitochondrial arginyl-tRNA synthetase of the larva of a bruchid beetle (Caryedes brasiliensis) from northwestern Costa Rica (2013), Insect Biochem. Mol. Biol., 43, 1172-1180.
[Bi 2014] Bi, K.; Zheng, Y.; Gao, F.; Dong, J.; Wang, J.; Wang, Y.; Gong, W. Crystal structure of E. coli arginyl-tRNA synthetase and ligand binding studies revealed key residues in arginine recognition (2014), Protein Cell, 5, 151-159.
[Kim 2014] Kim, H.S.; Cha, S.Y.; Jo, C.H.; Han, A.; Hwang, K.Y. The crystal structure of arginyl-tRNA synthetase from Homo sapiens (2014), FEBS Lett., 588, 2328-2334 .
[Yang 2014] Yang, F.; Ji, Q.Q.; Ruan, L.L.; Ye, Q.; Wang, E.D. The mRNA of human cytoplasmic arginyl-tRNA synthetase recruits prokaryotic ribosomes independently (2014), J. Biol. Chem., 289, 20953-20959 .
[Xu 2015] Xu, H.; Malinin, N.L.; Awasthi, N.; Schwarz, R.E.; Schwarz, M.A. The N terminus of pro-endothelial monocyte-activating polypeptide II (EMAP II) regulates its binding with the C terminus, arginyl-tRNA synthetase, and neurofilament light protein (2015), J. Biol. Chem., 290, 9753-9766 .
[Fu 2014a] Fu, R.; Fan, Y.Z.; Fan, Y.C.; Zhao, H.Y. Expression of arginyl-tRNA synthetase in rats with focal cerebral ischemia (2014), J. Huazhong Univ. Sci. Technol. Med. Sci., 34, 172-175 .
[Shen 2016] Shen, Y.; Zhao, H.Y.; Wang, H.J.; Wang, W.L.; Zhang, L.Z.; Fu, R. Ischemic preconditioning inhibits over-expression of arginyl-tRNA synthetase gene Rars in ischemia-injured neurons (2016), J. Huazhong Univ. Sci. Technol. Med. Sci., 36, 554-557 .
[Fu 2014b] Fu, Y.; Kim, Y.; Jin, K.S.; Kim, H.S.; Kim, J.H.; Wang, D.; Park, M.; Jo, C.H.; Kwon, N.H.; Kim, D.; Kim, M.H.; Jeon, Y.H.; Hwang, K.Y.; Kim, S.; Cho, Y. Structure of the ArgRS-GlnRS-AIMP1 complex and its implications for mammalian translation (2014), Proc. Natl. Acad. Sci. USA, 111, 15084-15089 .
[Jain 2016] Jain, V.; Yogavel, M.; Sharma, A. Dimerization of arginyl-tRNA synthetase by free heme drives its inactivation in Plasmodium falciparum (2016), Structure, 24, 1476-1487 .